RHEA:64152: N-acetylglucosaminide alpha-(2,6)-sialyltransferase

Enzyme classification: EC 2.4.3.10, N-acetylglucosaminide alpha-(2,6)-sialyltransferase
Equation: alpha-Neu5Ac-(2->3)-beta-D-Gal-(1->3)-beta-D-GlcNAc-(1->3)-beta-D-Gal-(1->4)-D-Glc + CMP-N-acetyl-beta-neuraminate = alpha-Neu5Ac-(2->3)-beta-D-Gal-(1->3)-[alpha-Neu5Ac-(2->6)]-beta-D-GlcNAc-(1->3)-beta-D-Gal-(1->4)-D-Glc + CMP + H(+)
Participants:
- alpha-Neu5Ac-(2->3)-beta-D-Gal-(1->3)-beta-D-GlcNAc-(1->3)-beta-D-Gal-(1->4)-D-Glc [α-Neup5Ac-(2→3)-β-D-Galp-(1→3)-β-D-GlcpNAc-(1→3)-β-D-Galp-(1→4)-D-Glcp(1−)]: CHEBI:149746; formula C37H61N2O29, charge -1; SMILES CC(=O)N[C@H]1[C@H](O[C@H]2[C@@H](O)[C@@H](CO)O[C@@H](O[C@H]3[C@H](O)[C@@H](O)C(O)O[C@@H]3CO)[C@@H]2O)O[C@H](CO)[C@@H](O)[C@@H]1O[C@@H]1O[C@H](CO)[C@H](O)[C@H](O[C@]2(C(=O)[O-])C[C@H](O)[C@@H](NC(C)=O)[C@H]([C@H](O)[C@H](O)CO)O2)[C@H]1O
- CMP-N-acetyl-beta-neuraminate [CMP-N-acetyl-β-neuraminate(2−)]: CHEBI:57812; formula C20H29N4O16P, charge -2; SMILES CC(=O)N[C@H]1[C@H]([C@H](O)[C@H](O)CO)O[C@](OP(=O)([O-])OC[C@H]2O[C@@H](n3ccc(N)nc3=O)[C@H](O)[C@@H]2O)(C(=O)[O-])C[C@@H]1O
- alpha-Neu5Ac-(2->3)-beta-D-Gal-(1->3)-[alpha-Neu5Ac-(2->6)]-beta-D-GlcNAc-(1->3)-beta-D-Gal-(1->4)-D-Glc [α-Neup5Ac-(2→3)-β-D-Galp-(1→3)-[α-Neup5Ac-(2→6)]-β-D-GlcpNAc-(1→3)-β-D-Galp-(1→4)-D-Glcp(2−)]: CHEBI:149717; formula C48H77N3O37, charge -2; SMILES CC(=O)N[C@H]1[C@H](O[C@H]2[C@@H](O)[C@@H](CO)O[C@@H](O[C@H]3[C@H](O)[C@@H](O)C(O)O[C@@H]3CO)[C@@H]2O)O[C@H](CO[C@]2(C(=O)[O-])C[C@H](O)[C@@H](NC(C)=O)[C@H]([C@H](O)[C@H](O)CO)O2)[C@@H](O)[C@@H]1O[C@@H]1O[C@H](CO)[C@H](O)[C@H](O[C@]2(C(=O)[O-])C[C@H](O)[C@@H](NC(C)=O)[C@H]([C@H](O)[C@H](O)CO)O2)[C@H]1O
- CMP [cytidine 5'-monophosphate(2−)]: CHEBI:60377; formula C9H12N3O8P, charge -2; SMILES Nc1ccn([C@@H]2O[C@H](COP(=O)([O-])[O-])[C@@H](O)[C@H]2O)c(=O)n1
- H(+) [hydron]: CHEBI:15378; formula H, charge 1; SMILES [H+]
Reaction SMILES (left to right): [H][C@@]1([C@H](O)[C@H](O)CO)O[C@@](O[C@H]2[C@@H](O)[C@@H](CO)O[C@@H](O[C@H]3[C@H](O)[C@@H](CO)O[C@@H](O[C@H]4[C@@H](O)[C@@H](CO)O[C@@H](O[C@H]5[C@H](O)[C@@H](O)C(O)O[C@@H]5CO)[C@@H]4O)[C@@H]3NC(C)=O)[C@@H]2O)(C(=O)[O-])C[C@H](O)[C@H]1NC(C)=O.[H][C@@]1([C@H](O)[C@H](O)CO)O[C@](OP(=O)([O-])OC[C@H]2O[C@@H](N3C=CC(N)=NC3=O)[C@H](O)[C@@H]2O)(C(=O)[O-])C[C@H](O)[C@H]1NC(C)=O>>[H][C@@]1([C@H](O)[C@H](O)CO)O[C@@](OC[C@H]2O[C@@H](O[C@H]3[C@@H](O)[C@@H](CO)O[C@@H](O[C@H]4[C@H](O)[C@@H](O)C(O)O[C@@H]4CO)[C@@H]3O)[C@H](NC(C)=O)[C@@H](O[C@@H]3O[C@H](CO)[C@H](O)[C@H](O[C@]4(C(=O)[O-])C[C@H](O)[C@@H](NC(C)=O)[C@]([H])([C@H](O)[C@H](O)CO)O4)[C@H]3O)[C@@H]2O)(C(=O)[O-])C[C@H](O)[C@H]1NC(C)=O.NC1=NC(=O)N([C@@H]2O[C@H](COP(=O)([O-])[O-])[C@@H](O)[C@H]2O)C=C1.[H+]
Status: approved, chemically balanced.
Specific form of: an N-acetyl-alpha-neuraminyl-(2->3)-beta-D-galactosyl-(1->3)-N-acetyl-beta-D-galactosaminyl derivative + CMP-N-acetyl-beta-neuraminate = an alpha-Neu5Ac-(2->3)-beta-D-Gal-(1->3)-[alpha-Neu5Ac-(2->6)]-beta-D-GalNAc derivative + CMP + H(+) (RHEA:64148)

Literature: PMID:6547092
